Organism: Rickettsia typhi (strain ATCC VR-144 / Wilmington)

Sub-pathway: glycine from L-serine
Step 1 of 1: Serine hydroxymethyltransferase, gene glyA (RT0728), UniProt Q68W07, EC 2.1.2.1
  (6R)-5,10-methylene-5,6,7,8-tetrahydrofolate + glycine + H2O = (6S)-5,6,7,8-tetrahydrofolate + L-serine [RHEA:15481]
  Cofactors: pyridoxal 5'-phosphate
  Location: Cytoplasm
  Evidence for the pathway: by sequence model

Pathway: glycine biosynthesis (amino-acid biosynthesis) in Rickettsia typhi (strain ATCC VR-144 / Wilmington).
